Organism: Homo sapiens
Source: NetPath pathway

Members (75):
- AK1, AKT1, ATF2, BAD, BCL2L1, BTK, CBL, CD40, CEBPA, CEBPB, CHUK, CREBBP, CXCR4, DOK2, ELK1, EP300, ETS1, FES, FYN, GAB2, GRB2, GRK3, H3-4, H3C15, IKBKB, IL13, IL13RA1, IL2RG, IL4, IL4R, INPP5D, IRS1, IRS2, JAK1, JAK2, JAK3, LCK, MAPK1, MAPK11, MAPK14, MAPK3, MAPK8, NCOA3, NFKB1, NFKBIA, PAWR, PIK3CA, PIK3CD, PIK3R1, PIK3R2
- PLCG1, PLCG2, PRKCD, PRKCZ, PTK2, PTPN11, PTPN6, RASA1, RELA, RPS6KB1, SHC1, SND1, SOCS1, SOCS3, SOCS5, SOS1, SPI1, STAM, STAT1, STAT3, STAT5A, STAT5B, STAT6, SYK, TYK2

Category: Interleukin-4 (IL-4)